Glycerolipid metabolism in Corynebacterium striatum
Subsystem of iCstr1197FB23 (BioModels MODEL2304270003), a genome-scale metabolic model of Corynebacterium striatum. It holds 10 reactions and 15 genes.

1. Alcohol dehydrogenase (glycerol), EC 1.1.1.21, 1.1.1.72
   D-Glyceraldehyde + H+ + Nicotinamide adenine dinucleotide - reduced ⇌ Glycerol + Nicotinamide adenine dinucleotide  (default)
   Genes: I6J27_11560 or I6J27_04585

2. Alcohol dehydrogenase  glycerol  NADP, EC 1.1.1.2, 1.1.1.21, 1.1.1.372, 1.1.1.72
   D-Glyceraldehyde + H+ + Nicotinamide adenine dinucleotide phosphate - reduced ⇌ Glycerol + Nicotinamide adenine dinucleotide phosphate  (default)
   Genes: I6J27_10435

3. Glycerol kinase, EC 2.7.1.30
   ATP + Glycerol → ADP + Glycerol 3-phosphate + H+  (default)
   Genes: I6J27_04135

4. Glycerol-3-phosphatase, EC 3.1.3.2, 3.1.3.21
   Glycerol 3-phosphate + H2O → Glycerol + Phosphate  (default)
   Genes: I6J27_09190 or I6J27_06895

5. Dihydroxyacetone kinase, EC 2.7.1.29
   ATP + Dihydroxyacetone → ADP + Dihydroxyacetone phosphate + H+  (default)
   Genes: I6J27_06845

6. Dihydroxyacetone phosphotransferase, EC 2.7.1.121
   Dihydroxyacetone + Phosphoenolpyruvate → Dihydroxyacetone phosphate + Pyruvate  (default)
   Genes: (I6J27_08540 and I6J27_08545) or (I6J27_08280 and I6J27_08295 and I6J27_08550) or (I6J27_08540 and I6J27_08550 and I6J27_08545)

7. UTP-glucose-1-phosphate uridylyltransferase (irreversible), EC 2.7.7.64, 2.7.7.9
   D-Glucose 1-phosphate + H+ + UTP → Diphosphate + UDPglucose  (default)
   Genes: I6J27_11830

8. D-Glyceraldehyde dehydrogenase, EC 1.2.1.3
   D-Glyceraldehyde + H2O + Nicotinamide adenine dinucleotide → (R)-Glycerate + 2 H+ + Nicotinamide adenine dinucleotide - reduced  (default)
   Genes: I6J27_03500 or I6J27_04585

9. Glycerate kinase, EC 2.7.1.31
   ATP + (R)-Glycerate → 3-Phospho-D-glycerate + ADP + H+  (default)
   Genes: I6J27_07650

10. Glycerate kinase, EC 2.7.1.165, 2.7.1.31
   ATP + (R)-Glycerate → D-Glycerate 2-phosphate + ADP + H+  (default)
   Genes: I6J27_07650

Genes: I6J27_11560, I6J27_04585, I6J27_10435, I6J27_06845, I6J27_08540, I6J27_08545, I6J27_08280, I6J27_08295, I6J27_08550, I6J27_09190, I6J27_06895, I6J27_11830, I6J27_03500, I6J27_07650, I6J27_04135